MNXR162833: Triacylglycerol acylhydrolase (16:1(9Z)/20:5(5Z,8Z,11Z,14Z,17Z)/18:1(9Z))

Reaction: 1,2-Diacyl-sn-glycerol(16:1(9Z)/20:5(5Z,8Z,11Z,14Z,17Z)) (MNXM1091529) + (9Z)-octadecenoate (MNXM1364393) = Triacylglycerol (16:1(9Z)/20:5(5Z,8Z,11Z,14Z,17Z)/18:1(9Z)) (MNXM1094206) + H2O (WATER)
Not balanced or not checked.
Compounds:
- 1,2-Diacyl-sn-glycerol(16:1(9Z)/20:5(5Z,8Z,11Z,14Z,17Z)) (MNXM1091529; biggM:12dgr1619Z205n3)
- (9Z)-octadecenoate (MNXM1364393; chebi:30823), C18H33O2, charge -1, SMILES CCCCCCCC/C=C\CCCCCCCC(=O)[O-]
- Triacylglycerol (16:1(9Z)/20:5(5Z,8Z,11Z,14Z,17Z)/18:1(9Z)) (MNXM1094206; biggM:tag1619Z205n31819Z)
- H2O (WATER; mnx:WATER), H2O, charge 0, SMILES [H]O[H]

The same reaction in each source database:
- BiGG TAGAH_HDE_EPA_OLE_c (Triacylglycerol acylhydrolase (16:1(9Z)/20:5(5Z,8Z,11Z,14Z,17Z)/18:1(9Z))): H+ + Octadecenoate (n-C18:1) + 1,2-Diacyl-sn-glycerol(16:1(9Z)/20:5(5Z,8Z,11Z,14Z,17Z)) = H2O H2O + Triacylglycerol (16:1(9Z)/20:5(5Z,8Z,11Z,14Z,17Z)/18:1(9Z))
